4-((4-hydroxyphenylimino)methyl)benzene-1,2-diol
Homo sapiens, Comparative Toxicogenomics Database, MeSH C580935

4-((4-hydroxyphenylimino)methyl)benzene-1,2-diol results in increased expression of protein:
- NFE2L1, NFE2L2, NQO1, SOD3 (PMID 28960787)
- CDKN1A, ESR2, TP53 (PMID 25242450)

4-((4-hydroxyphenylimino)methyl)benzene-1,2-diol results in increased expression of mRNA:
- NFE2L1, NFE2L2, NQO1, SOD3 (PMID 28960787)
- ESR2 (PMID 25242450)

4-((4-hydroxyphenylimino)methyl)benzene-1,2-diol results in decreased expression of protein:
- CCND1, ESR1, MYC (PMID 25242450)
- NFE2L3 (PMID 28960787)

4-((4-hydroxyphenylimino)methyl)benzene-1,2-diol results in decreased expression of mRNA:
- ESR1 (PMID 25242450)
- NFE2L3 (PMID 28960787)

Interactions in context:
- ESR2 protein promotes the reaction [4-((4-hydroxyphenylimino)methyl)benzene-1,2-diol results in decreased expression of MYC protein] (PMID 25242450)
- ESR2 protein results in increased susceptibility to 4-((4-hydroxyphenylimino)methyl)benzene-1,2-diol (PMID 25242450)

Effects on cell and tissue processes:
- 4-((4-hydroxyphenylimino)methyl)benzene-1,2-diol inhibits the reaction [Estradiol results in increased cellular response to DNA damage stimulus], in Breast, Cell Line (PMID 28960787)
- 4-((4-hydroxyphenylimino)methyl)benzene-1,2-diol results in decreased cellular response to DNA damage stimulus, in Breast, Cell Line (PMID 28960787)
- 4-((4-hydroxyphenylimino)methyl)benzene-1,2-diol results in increased positive regulation of cell death, in Mammary Glands, Human, Cell Line, Tumor (PMID 25242450)
- 4-((4-hydroxyphenylimino)methyl)benzene-1,2-diol results in decreased positive regulation of cell population proliferation, in Mammary Glands, Human, Cell Line, Tumor (PMID 25242450)
- 4-((4-hydroxyphenylimino)methyl)benzene-1,2-diol results in decreased reactive oxygen species biosynthetic process, in Breast, Cell Line (PMID 28960787)
